MNXR174350: mannase

Reaction: RH (MNXM681118) + beta-D-mannose (MNXM731842) = Beta-D-Mannosides (MNXM736153) + H2O (WATER)
Not balanced or not checked.
Compounds:
- RH (MNXM681118; seedM:cpd28035), *, charge 0, SMILES [*]
- beta-D-mannose (MNXM731842; chebi:28563), C6H12O6, charge 0, SMILES OC[C@H]1O[C@@H](O)[C@@H](O)[C@@H](O)[C@@H]1O
- Beta-D-Mannosides (MNXM736153; seedM:cpd22450), C6H11O6*, charge 0, SMILES [*]O[C@@H]1O[C@H](CO)[C@@H](O)[C@H](O)[C@@H]1O
- H2O (WATER; mnx:WATER), H2O, charge 0, SMILES [H]O[H]
EC numbers: 3.2.1.25 (beta-mannosidase)

The same reaction in each source database:
- ModelSEED rxn17952 (mannase; 3.2.1.25-RXN.c; beta-D-mannosidase; beta-D-mannoside mannohydrolase; beta-mannosidase; beta-mannoside mannohydrolase; exo-beta-D-mannanase; mannanase): H2O + Beta-D-Mannosides = beta-D-Mannose + RH
